Organism: Homo sapiens
Source: CellTypist, cell subtype

Members (6):
- CD5L, CETP, OR2A25, TIMD4, TRBV11-1, VCAM1

Category: Kupffer cells